# TREX transcription-export complex
Organism: Drosophila melanogaster
Complex Portal accession: CPX-2261
Also called: THO complex

Selectively binds maturing mRNA at the messenger ribonucleoprotein complex 5'-end, splice junctions, and 3'-end. Lcenses mRNA for nuclear export by loading the global mRNA-export factor NXF1-NXT. Essential for the biogenesis of piRNA, a distinct class of small noncoding RNAs that control expression of transposable elements (TEs) in the Drosophila germline.

Gene Ontology: mRNA export from nucleus (GO:0006406); transcription export complex (GO:0000346); mRNA binding (GO:0003729); piRNA metabolic process (GO:0034587)

Components:
1. tho2 (UniProt E2QCS8)
2. Hel25E (ATP-dependent RNA helicase WM6, UniProt Q27268)
3. thoc7 (THO complex protein 7, UniProt Q8IRJ8)
4. Ref1 (UniProt Q9V3E7)
5. tex (UniProt Q9VHT2)
6. Hpr1 (UniProt Q9VNI8)
7. thoc6 (THO complex subunit 6, UniProt Q9VTV1)
8. thoc5 (THO complex subunit 5, UniProt Q9W1F4)

Comment: PSI-XML 2.5 interaction id 583
Evidence: biological system reconstruction evidence based on inference from background scientific knowledge used in manual assertion (ECO:0005547)
References: PMID 34547226, PMID 27036967